Organism: Homo sapiens

Steps:

1. p16INK4A mutants do not bind CDK4,CDK6
Failed reaction: it does not take place, and no products form. Normal inputs: p16INK4A LoF mutants (CDK4/6) + CDK4,CDK6
Compartment: cytosol
Wild type p16INK4A is able to form a complex with either CDK4 or CDK6 and prevent formation of catalytically active CDK complexes consisting of CDK4 or CDK6 and D-type cyclins (CCND). Several CDKN2A missense mutations found in cancer lead to amino acid substitutions in p16INK4A that impair binding of p16INK4A mutants to both CDK4 and CDK6. Missense mutations in p16INK4A are recessive and are usually found in combination with genomic deletion or epigenetic silencing of the other CDKN2A allele (Kamb et al. 1994, Castellano et al. 1997, Liew et al. 1999). Inactivating mutations in the coding sequence of p16INK4A can also be accompanied with loss of heterozygosity (LOH) (Castellano et al. 1997, Kumar et al. 1999 , Liew et al. 1999). Functionally tested p16INK4A mutants that are unable to bind to either CDK4 or CDK6 or show little residual binding, and are unable to inhibit cellular proliferation are:
p16INK4A A20P (Ruas et al. 1999, Jones et al. 2007)
p16INK4A M53I (Harland et al. 1997, Walker et al. 1999, Becker et al. 2001)
p16INK4A P81L (Walker et al. 1999)
p16INK4A P81T (Kannengiesser et al. 2009, McKenzie et al. 2010)
p16INK4A D84G (Yarbrough et al. 1999)
p16INK4A D84H (Ruas et al. 1999)
p16INK4A D84N (Ruas et al. 1999)
p16INK4A D84V (Yarbrough et al. 1999)
p16INK4A D84Y (Ruas et al. 1999)
p16INK4A R87P (Walker et al. 1999, Yarbrough et al. 1999)
p16INK4A G101W (Walker et al. 1999, Kannengiesser et al. 2009, McKenzie et al. 2010, Scaini et al. 2014)
p16INK4A P114L (Harland et al. 1997)
p16INK4A V126D (Walker et al. 1999, Becker et al. 2001)
Based on the affected amino acid residue, the following p16INK4A missense mutants that have not been tested for their ability to bind to CDK4 or CDK6, but have been reported in cancer and predicted to be pathogenic ( COSMIC database: Forbes et al. 2017) are annotated as candidates:
p16INK4A A20E
p16INK4A A20T
p16INK4A P81H
p16INK4A P81R
p16INK4A P81S
p16INK4A D84A
p16INK4A G101V
p16INK4A P114H
p16INK4A P114R
p16INK4A P114S
p16INK4A P114T
p16INK4A V126A
p16INK4A V126F
p16INK4A V126I
.p16INK4A P114S was shown to have a reduced binding to CDK4 (Kannengiesser et al. 2009) and a reduced ability to inhibit cellular proliferation (Scaini et al. 2014). p16INK4A A20S retains the ability to bind to CDK4 and CDK6 and to inhibit cellular proliferation (Yarbrough et al. 1999). p16INK4A R87W (Walker et al. 1999) and p16INK4A R87L (Yarbrough et al. 1999) retain the ability to bind to CDK4 and CDK6, but are unable to induce cell cycle arrest. Mutants p16INK4A A20S, p16INK4A R87W and p16INK4A R87L have not been annotated.
Some p16INK4A missense mutants are temperature sensitive, and their ability to bind to CDK4 and CDK6 can only be properly assessed at the physiological temperature of 37 degrees Celsius (Becker et al. 2001). Not controlling experimental temperature can be one source of inconsistencies when evaluating functionality of p16INK4A mutants, but many other variabilities in experimental systems and techniques can also influence the results of binding assays. A p16INK4A mutant with a preserved ability to bind to CDK4 and CDK6 may still not be able to inhibit their cyclin-dependent activation. However, the loss of CDK inhibitory function in p16INK4A mutants that do bind to CDK4 and CDK6 has not been tested directly.
Nonsense mutations in the second exon of the CDKN2A gene that lead to premature termination of p16INK4A mRNA translation are frequent in cancer. While the mRNAs of predicted p16INK4A truncation mutants can be detected, the truncated proteins cannot:
p16INK4A R58* (Castellano et al. 1997)
p16INK4A R80* (Fahham et al. 2010)
p16INK4A E88* (Castellano et al. 1997)
p16INK4A W110* (Castellano et al. 1997)
In addition, it was shown that the C-terminal half of p16INK4A is critical for binding to CDK4 and CDK6, and inhibition of cellular proliferation (Fahham et al. 2010).
The following nonsense and frameshift truncation mutants have not been functionally tested and are annotated as candidates:
p16INK4A E10*
p16INK4A S12*
p16INK4A W15*
p16INK4A E26*
p16INK4A E27*
p16INK4A E33*
p16INK4A Y44*
p16INK4A Q50*
p16INK4A E61*
p16INK4A E69*
p16INK4A C72*
p16INK4A P75*
p16INK4A E119*
p16INK4A E120*
The following recurrent frameshift truncations mutants that lack the C-terminal half of wild type p16INK4A and are therefore assumed to be unable to bind to CDK4 or CDK6 are also annotated as candidates:
p16INK4A S7fs*8
p16INK4A W15fs*1
p16INK4A L16fs*9
p16INK4A T18fs*15
p16INK4A T18fs*8
p16INK4A G23fs*3
p16INK4A A36fs*17
p16INK4A L37fs*16
p16INK4A N39fs*14
p16INK4A Y44fs*1
Where:
  p16INK4A LoF mutants (CDK4/6) = any of CDKN2A A20P, CDKN2A M53I, CDKN2A P114L, CDKN2A G101W, CDKN2A V126D, CDKN2A P81L, CDKN2A P81T, CDKN2A R87P, CDKN2A D84G, CDKN2A D84V, CDKN2A D84H, CDKN2A D84N, CDKN2A D84Y, CDKN2A E88*, CDKN2A R58*, CDKN2A R80*, CDKN2A W110*, CDKN2A A20E, CDKN2A A20T, CDKN2A P114S, CDKN2A P114T, CDKN2A P114H, CDKN2A P114R, CDKN2A G101V, CDKN2A V126A, CDKN2A V126F, CDKN2A V126I, CDKN2A P81S, CDKN2A P81R, CDKN2A Pro81, CDKN2A D84A, CDKN2A E120*, CDKN2A E10*, CDKN2A S12*, CDKN2A C72*, CDKN2A E119*, CDKN2A E26*, CDKN2A E27*, CDKN2A E33*, CDKN2A E61*, CDKN2A E69*, CDKN2A P75*, CDKN2A Q50*, CDKN2A W15*, CDKN2A A36fs*17, CDKN2A G23fs*3, CDKN2A L16fs*9, CDKN2A Y44*, CDKN2A L37fs*16, CDKN2A N39fs*14, CDKN2A S7fs*8, CDKN2A T18fs*15, CDKN2A T18fs*8, CDKN2A W15fs*1
  CDKN2A Pro81: with L-proline 81 mutated
  CDKN2A A36fs*17: with Replacement of residues 36 to 51 by RCPTHRIVTVGGRSRS
  CDKN2A G23fs*3: with Replacement of residues 23 to 24 by VG
  CDKN2A L16fs*9: with Replacement of residues 16 to 23 by PRPRPGVG
  CDKN2A L37fs*16: with Replacement of residues 37 to 51 by RPTHRIVTVGGRSRS
  CDKN2A N39fs*14: with Replacement of residues 39 to 51 by THRIVTVGGRSRS
  CDKN2A S7fs*8: with Replacement of residues 7 to 13 by RQHGAFG
  CDKN2A T18fs*15: with Replacement of residues 18 to 31 by AGAAGGGGAAQRTE
  CDKN2A T18fs*8: with Replacement of residues 18 to 24 by RPRPGVG
  CDKN2A W15fs*1: with Replacement of residues 15 to 15
  CDK4,CDK6 = any of Cdk4, Cdk6
Evidence (PubMed): 19260062, 10498896, 17909018, 10380936, 9989830, 8153634, 27899578, 10491434, 9328469, 9354451, 21053367, 10389768, 11595726, 20340136, 24659262

Genes (3): CDK4, CDK6, CDKN2A

Pathway: Evasion of Oncogene Induced Senescence Due to Defective p16INK4A binding to CDK4 and CDK6
Reactome R-HSA-9630794

Part of: Evasion of Oncogene Induced Senescence Due to p16INK4A Defects

Missense and nonsense mutations in the CDKN2A gene that result in amino acid substitutions in p16INK4A or p16INK4A truncations, impairing its ability to bind to CDK4 and CDK6, interfere with p16INK4A-mediated induction of cellular senescence in response to oncogenic signaling (Haferkamp et al. 2008).
Loss-of-function mutations in p16INK4A can also contribute to cancer by interfering with p16INK4A-mediated inhibition of NFKB signaling (Becker et al. 2005).
Evidence (PubMed): 15913553, 18843795